3-hydroxyindole
Rattus norvegicus, Comparative Toxicogenomics Database, MeSH C510549

Effects on cell and tissue processes:
- [daidzein affects indole metabolic process] which results in decreased abundance of 3-hydroxyindole, in Plasma (PMID 39954026)
- [Genistein affects inositol metabolic process] which results in decreased abundance of 3-hydroxyindole, in Plasma (PMID 39954026)
